MNXR165219: reaction in the MetaNetX namespace

Reaction: PMF [side 1] + roxarsone (III) [side 2] = PMF [side 2] + roxarsone (III) [side 1]
Mass and charge balanced. Transport between compartments.
Compounds:
- PMF (MNXM01; mnx:PMF), H, charge 1, SMILES [H+]
- roxarsone (III) (MNXM819596; chebi:231974), C6H5AsNO5, charge -1, SMILES O=[N+]([O-])C1=CC([As](O)O)=CC=C1[O-]

The same reaction in each source database:
- MetaCyc RXN-21022: roxarsone (III) [inside] + H+ [outside] => roxarsone (III) [outside] + H+ [inside]
